Reaction: 30-hydroxy-11-oxo-beta-amyrin,[reduced NADPH---hemoprotein reductase]:oxygen oxidoreductase (30-hydroxylating)
KEGG reaction R10314

Equation:
30-Hydroxy-11-oxo-beta-amyrin + Oxygen + [Reduced NADPH---hemoprotein reductase] <=> Glycyrrhetaldehyde + [Oxidized NADPH---hemoprotein reductase] + 2 H2O

Compounds:
H2O (C00001, H2O)
Oxygen (C00007, O2)
[Reduced NADPH---hemoprotein reductase] (C03024)
[Oxidized NADPH---hemoprotein reductase] (C03161)
30-Hydroxy-11-oxo-beta-amyrin (C20510, C30H48O3)
Glycyrrhetaldehyde (C20511, C30H46O3)

Substrate-product pairs:
30-Hydroxy-11-oxo-beta-amyrin / Glycyrrhetaldehyde (RC00893)

Enzymes:
11-oxo-beta-amyrin 30-oxidase (EC 1.14.14.115)
Transferred to (EC 1.14.13.173)

Comment:
the second step of three-step reaction (see R10316, R10313+R10314+R10315)

Cross-references:
RHEA: 35510
